# Met4p/Met28p/Met31p complex
Organism: Saccharomyces cerevisiae S288C
Source: CYC2008 curated catalogue

Subunits:
1. MET28
2. MET31
3. MET4

Method: Two-hybrid,Reconstituted Complex
References: PMID 9799240